Pathway figure: Haem synthetic pathway
Paper: Colorful seashells: Identification of haem pathway genes associated with the synthesis of porphyrin shell color in marine snails. Suzanne T. Williams, et al. Ecol Evol. 2017 Dec;7(23):10379-10397. PMC5723588, F2
Possible Homo sapiens genes, matched automatically to the figure's text: UROD, ALAD, CPOX, UROS, FECH

Caption: Haem synthetic pathway. The eight enzymatic reactions needed to produce haem and the nonenzymatic side paths resulting in the synthesis of uroporphyrin I and uroporphyrin III pigments (chemical structures marked with a black box). Light blue arrows indicate nonenzymatic processes. Enzyme names are in red font, metabolite names are in black font. Enzyme Commission (EC) numbers provide a numerical classification scheme for enzymes, based on the chemical reactions they catalyze
